# elo-3, Protein ELO-3 (Caenorhabditis elegans)

Lipid-related gene in the LIPID MAPS Proteome Database (LMP007904). Gene ID 183948. UniProt P49191.

Synonyms: CELE_D2024.3
EC Number: 2.3.1.199
Catalytic Activity: A very-long-chain acyl-CoA + malonyl-CoA = CoA + a very-long-chain 3-oxoacyl-CoA + CO(2).
Function: Could be implicated in synthesis of very long chain fatty acids (By similarity). May be required for normally rapid growth
Function: Could be implicated in synthesis of very long chain fatty acids (By similarity). May be required for normally rapid growth. {ECO:0000250}.
Pathway: Lipid metabolism; fatty acid biosynthesis.
Similarity: Belongs to the ELO family
Similarity: Belongs to the ELO family. {ECO:0000305}.
Subcellular Location: Membrane {ECO:0000305}; Multi-pass membrane protein {ECO:0000305}.
Subcellular Location: Membrane ; Multi-pass membrane protein .
Reactome pathways: Activation of gene expression by SREBF (SREBP); Fatty acid, triacylglycerol, and ketone body metabolism; Fatty Acyl-CoA Biosynthesis; Metabolism; Metabolism of lipids and lipoproteins; Regulation of cholesterol biosynthesis by SREBP (SREBF); Synthesis of very long-chain fatty acyl-CoAs; Triglyceride Biosynthesis
GO function: transferase activity (IEA)
GO process: fatty acid biosynthetic process (IEA)
GO component: integral component of endoplasmic reticulum membrane (ISS)
Domains: ELO family